MNXR202312: reaction in the MetaNetX namespace

Reaction: plasmodiophorol B (MNXM1130462) + H2O (WATER) = plasmodiophorol C (MNXM1130463)
Mass and charge balanced.
Compounds:
- plasmodiophorol B (MNXM1130462; chebi:194367), C18H29O4, charge -1, SMILES CC[C@@H]1O[C@@H]2[C@@H](/C=C\CCCCCCCC(=O)[O-])[C@H]1C[C@H]2O
- H2O (WATER; mnx:WATER), H2O, charge 0, SMILES [H]O[H]
- plasmodiophorol C (MNXM1130463; chebi:194368), C18H31O5, charge -1, SMILES CC[C@H](O)[C@@H]1C[C@@H](O)[C@H](O)[C@H]1/C=C\CCCCCCCC(=O)[O-]

The same reaction in each source database:
- Rhea 75631: plasmodiophorol B + H2O = plasmodiophorol C
